Organism: Homo sapiens

Steps in order:

Step 1. a ceramide + H2O → a sphingoid base + a fatty acid
Equation: H2O + a ceramide → a sphingoid base + a fatty acid
Location: cytosol
Catalysed by: BCDase (ASAH2) (EC 3.5.1.23)
Where:
  a ceramide: any of a plant ceramide (I), N-acylsphingosine 1-phosphate, N-acylsphinganine, an alpha hydroxyphytoceramide, a plant ceramide 1-phosphate
  a sphingoid base = sphingoid base(1+)
  a fatty acid = fatty acid
Leads to: step 2

Step 2. a sphingoid base + ATP → a sphingoid 1-phosphate + ADP + H+
Equation: ATP + a sphingoid base → a sphingoid 1-phosphate + ADP + H+
Location: cytosol
Where:
  a sphingoid 1-phosphate = sphingoid 1-phosphate(1-)
Leads to: step 3

Step 3. a sphingoid 1-phosphate + H+ → phosphoryl-ethanolamine + an aldehyde
Equation: a sphingoid 1-phosphate + H+ → an aldehyde + phosphoryl-ethanolamine
Location: cytosol
Where:
  an aldehyde = aldehyde

Participating genes (1): ASAH2

These steps make up the pathway: ceramide degradation
HumanCyc (Pathway Commons 12) PWY-6483